Pathway figure: Apolipoprotein A-I anti-tumor activity targets cancer cell metabolism
Paper: Apolipoprotein A-I anti-tumor activity targets cancer cell metabolism. Maryam Zamanian-Daryoush, et al. Oncotarget. 2020 May 12;11(19):1777-1796. PMC7233810, F3

Caption: Eleven separate primary tumors from eleven A-I Tg+/– or A-I KO mice were subjected to differential gene expression analysis. Probes were considered significant if they met the criteria FDR adjusted p < 0.05 and fold-change (FC) cut off > 1.2. The complete list of significant genes is shown in Supplementary Tables 1 and 2. The transcripts for PHGDH and PSAT1 were down regulated (FDR adjusted p-value 0.027 and 0.104, respectively) by at least 1.2-fold in day 7 B16F10L tumor homograft from A-I Tg+/– relative to A-I KO mice. 3PG: 3-Phosphoglycerate; PHGDH: 3-Phospho-glycerate dehydrogenase; P-PYR: 3-Phospho-hydroxypyruvate; Gln: Glutamine; Glu: Glutamate; aKG: a-Ketoglutarate; PSAT1: phosphoserine aminotransferase 1; P-Serine: Phosphoserine; PSPH: Phosphoserine phosphatase.
